Neutrophil activation, Increased leads to Platelet-neutrophil interactions, Increased
Key event relationship 2457, AOP-Wiki
Upstream event: Neutrophil activation, Increased
Downstream event: Platelet-neutrophil interactions, Increased

Part of:
- Endothelial cell dysfunction leading to thromboinflammation (AOP 412)